Pathway: UMP biosynthesis via de novo pathway
Organism: Citrifermentans bemidjiense (strain ATCC BAA-1014 / DSM 16622 / JCM 12645 / Bem) (Geobacter bemidjiensis)

Class: Pyrimidine metabolism

Sub-pathway: (S)-dihydroorotate from bicarbonate
Step 2 of 3: Aspartate carbamoyltransferase catalytic subunit, gene pyrB (Gbem_1896), UniProt B5EB49, EC 2.1.3.2
  carbamoyl phosphate + L-aspartate = N-carbamoyl-L-aspartate + phosphate + H(+) [RHEA:20013]
  Function: Catalyzes the condensation of carbamoyl phosphate and aspartate to form carbamoyl aspartate and inorganic phosphate, the committed step in the de novo pyrimidine nucleotide biosynthesis pathway.
  Evidence for the pathway: by sequence model
Step 3 of 3: Dihydroorotase, gene pyrC (Gbem_1897), UniProt B5EB50, EC 3.5.2.3
  (S)-dihydroorotate + H2O = N-carbamoyl-L-aspartate + H(+) [RHEA:24296]
  Cofactors: Zn(2+)
  Function: Catalyzes the reversible cyclization of carbamoyl aspartate to dihydroorotate.
  Evidence for the pathway: by sequence model

Sub-pathway: orotate from (S)-dihydroorotate (NAD(+) route)
Step 1 of 1: Dihydroorotate dehydrogenase B (NAD(+)), catalytic subunit, gene pyrD (Gbem_2399), UniProt B5EFU4, EC 1.3.1.14
  (S)-dihydroorotate + NAD(+) = orotate + NADH + H(+) [RHEA:13513]
  Cofactors: FMN
  Location: Cytoplasm
  Function: Catalyzes the conversion of dihydroorotate to orotate with NAD(+) as electron acceptor.

Sub-pathway: UMP from orotate
Step 2 of 2: Orotidine 5'-phosphate decarboxylase, gene pyrF (Gbem_2890), UniProt B5EIT8, EC 4.1.1.23
  orotidine 5'-phosphate + H(+) = UMP + CO2 [RHEA:11596]
  Function: Catalyzes the decarboxylation of orotidine 5'-monophosphate (OMP) to uridine 5'-monophosphate (UMP).
  Evidence for the pathway: by sequence model
